Mechanism of Cisplatin-Induced Cytotoxicity Is Correlated to Impaired Metabolism Due to Mitochondrial ROS Generation
Mechanism of Cisplatin-Induced Cytotoxicity Is Correlated to Impaired Metabolism Due to Mitochondrial ROS Generation. Yong-Min Choi, et al. PLoS One. 2015;10(8):e0135083. PMC4527592, Fig 7

Cisplatin induced mitochondrial dysfunction through mitochondrial reactive oxygen species (mROS) that also interfered with the tricarboxylic acid (TCA) cycle and mitochondrial stability by inhibiting the expression of enzymes and proteins essential for energy-producing pathways and the viability of mitochondria, respectively. Furthermore, the collapse of the mitochondrial membrane potential (MMP) due to mROS led to blockade of the electron-transport chain (ETC). On the other hand, mROS increased the transcription and activation of the tumor suppressor protein p53, which suppressed glycolysis and, ultimately, reduced the pyruvate level. Activated p53 also stimulated the generation of mROS, which had a synergistic effect on the functions of both, p53 and mROS. Reduction of pyruvate decreased TCA cycle functionality, which was already impaired by mROS. Therefore, cellular energy needs would not be met. Altogether, these changes result in the activation of apoptotic and necrotic pathways.

Possible Homo sapiens genes, matched automatically to the figure's text: HIF1A, PGM1, MICB, HK2, PFKP, ACMSD, ENO1, ALDOA, TPI1P1, GAPDH, PGK1
